Acetylcysteine (part 23 of 23)
Homo sapiens, Comparative Toxicogenomics Database, MeSH D000111

- [Acetylcysteine results in increased reactive oxygen species metabolic process] which results in decreased abundance of Reactive Oxygen Species, in Kidney, Epithelial Cells, Cell Line, Tumor (PMID 30004155)
- [Acetylcysteine results in increased reactive oxygen species metabolic process] which results in decreased abundance of Reactive Oxygen Species, in Liver, Hepatocytes, Cell Line, Tumor (PMID 32942007)
- [Acetylcysteine results in increased reactive oxygen species metabolic process] which results in decreased abundance of Reactive Oxygen Species, in Turbinates, Nasal Mucosa, Epithelial Cells, Cells, Cultured (PMID 32687961)
- [Acetylcysteine results in increased reactive oxygen species metabolic process] which results in decreased abundance of Reactive Oxygen Species, in Precursor Cells, B-Lymphoid, Cell Line, Tumor (PMID 32023790)
- [Acetylcysteine results in increased reactive oxygen species metabolic process] which results in decreased abundance of Reactive Oxygen Species, in A549 Cells (PMID 35689653)
- [Acetylcysteine results in increased reactive oxygen species metabolic process] which results in decreased susceptibility to Silicon Dioxide, in A549 Cells (PMID 35689653)
- Particulate Matter inhibits the reaction [[Acetylcysteine affects reactive oxygen species metabolic process] which results in decreased abundance of Reactive Oxygen Species], in Cornea, Epithelial Cells, Cell Line (PMID 36786954)
- Acetylcysteine inhibits the reaction [[Arsenic Trioxide co-treated with Ascorbic Acid co-treated with Disulfiram] results in increased regulation of ATP metabolic process], in Pancreas, Cell Line, Tumor (PMID 24126434)
- Acetylcysteine inhibits the reaction [[[Arsenic Trioxide co-treated with Ascorbic Acid co-treated with Disulfiram] results in increased regulation of ATP metabolic process] which results in decreased abundance of Adenosine Triphosphate], in Pancreas, Cell Line, Tumor (PMID 24126434)
- Acetylcysteine results in increased regulation of blood pressure, in Cardiovascular System (PMID 1904133)
- Acetylcysteine inhibits the reaction [Smoke analog affects regulation of calcium ion transport], in Endothelial Cells, Cell Line (PMID 25758670)
- Acetylcysteine inhibits the reaction [thymoquinone affects regulation of cAMP-dependent protein kinase activity], in Keratinocytes, Cell Line (PMID 24355171)
- Acetylcysteine inhibits the reaction [Cadmium Chloride affects regulation of cell shape], in Lung, Cell Line, Tumor (PMID 26138014)
- Acetylcysteine inhibits the reaction [Chlorine results in increased regulation of cytolysis], in A549 Cells (PMID 35065218)
- Acetylcysteine inhibits the reaction [Cadmium affects regulation of hypoxia-inducible factor-1alpha signaling pathway], in Trophoblasts, Cell Line, Tumor (PMID 29408318)
- Acetylcysteine inhibits the reaction [[Cadmium Chloride co-treated with sodium arsenite] affects regulation of hypoxia-inducible factor-1alpha signaling pathway], in Trophoblasts, Cell Line, Tumor (PMID 29408318)
- Acetylcysteine inhibits the reaction [Water Pollutants, Chemical affects regulation of hypoxia-inducible factor-1alpha signaling pathway], in Trophoblasts, Cell Line, Tumor (PMID 29408318)
- Acetylcysteine inhibits the reaction [sodium arsenite affects regulation of MAPK cascade], in Kidney Tubules, Proximal, Epithelial Cells, Cell Line (PMID 24961358)
- Acetylcysteine inhibits the reaction [10'(Z),13'(E),15'(E)-heptadecatrienylhydroquinone affects regulation of mitochondrial membrane potential], in Hepatocytes, Cell Line, Tumor, Mitochondria (PMID 23088786)
- Acetylcysteine inhibits the reaction [7-ketocholesterol results in decreased regulation of mitochondrial membrane potential], in Monocytes, U937 Cells (PMID 10754270)
- Acetylcysteine inhibits the reaction [Acetaminophen affects regulation of mitochondrial membrane potential], in Fetus, Cell Line, Transformed, Mitochondria (PMID 33971260)
- Acetylcysteine inhibits the reaction [AGT protein modified form affects regulation of mitochondrial membrane potential], in Human Umbilical Vein Endothelial Cells, Mitochondria (PMID 31957488)
- Acetylcysteine inhibits the reaction [Antimycin A affects regulation of mitochondrial membrane potential], in Tongue, Cell Line, Tumor, Mitochondria (PMID 32662599)
- Acetylcysteine inhibits the reaction [Arsenic Trioxide affects regulation of mitochondrial membrane potential], in Lung, Cell Line, Tumor (PMID 26772155)
- Acetylcysteine inhibits the reaction [Arsenic Trioxide affects regulation of mitochondrial membrane potential], in K562 Cells, Mitochondria (PMID 32305283)
- Acetylcysteine inhibits the reaction [[Arsenic Trioxide co-treated with Cisplatin] affects regulation of mitochondrial membrane potential], in Blood, Cell Line, Tumor (PMID 29944906)
- Acetylcysteine inhibits the reaction [[Arsenic Trioxide co-treated with Cisplatin] affects regulation of mitochondrial membrane potential], in K562 Cells (PMID 29944906)
- Acetylcysteine inhibits the reaction [Arsenic Trioxide promotes the reaction [Poly I-C results in decreased regulation of mitochondrial membrane potential]], in Hepatocytes, Cell Line, Tumor (PMID 21418039)
- Acetylcysteine inhibits the reaction [Arsenic Trioxide promotes the reaction [Resveratrol affects regulation of mitochondrial membrane potential]], in Lung, Cell Line, Tumor (PMID 26772155)
- Acetylcysteine inhibits the reaction [Arsenic Trioxide promotes the reaction [Sulindac results in decreased regulation of mitochondrial membrane potential]], in Lung, Cell Line, Tumor (PMID 18281123)
- Acetylcysteine inhibits the reaction [Caffeine promotes the reaction [Acetaminophen affects regulation of mitochondrial membrane potential]], in Fetus, Cell Line, Transformed, Mitochondria (PMID 33971260)
- Acetylcysteine inhibits the reaction [cannabigerol affects regulation of mitochondrial membrane potential], in Trophoblasts, Cell Line, Transformed, Mitochondria (PMID 38748041)
- Acetylcysteine inhibits the reaction [Capsaicin results in decreased regulation of mitochondrial membrane potential], in Jurkat Cells (PMID 9580328)
- Acetylcysteine inhibits the reaction [Capsaicin results in decreased regulation of mitochondrial membrane potential], in Pancreas, Cell Line, Tumor (PMID 19002586)
- Acetylcysteine inhibits the reaction [Chloroquine promotes the reaction [dactolisib affects regulation of mitochondrial membrane potential]], in Brain, Cell Line, Tumor (PMID 23151917)
- Acetylcysteine inhibits the reaction [ciglitazone results in decreased regulation of mitochondrial membrane potential], in Neuroglia, Cell Line, Tumor (PMID 17940898)
- Acetylcysteine inhibits the reaction [[Cisplatin co-treated with FASLG protein] results in decreased regulation of mitochondrial membrane potential], in Epithelium, Cell Line, Tumor (PMID 17574045)
- Acetylcysteine inhibits the reaction [dactolisib promotes the reaction [Chloroquine affects regulation of mitochondrial membrane potential]], in Brain, Cell Line, Tumor (PMID 23151917)
- Acetylcysteine inhibits the reaction [dorsomorphin affects regulation of mitochondrial membrane potential], in U937 Cells, Mitochondria (PMID 31900833)
- Acetylcysteine inhibits the reaction [Emodin promotes the reaction [Arsenic Trioxide results in decreased regulation of mitochondrial membrane potential]], in HeLa Cells (PMID 14729614)
- Acetylcysteine inhibits the reaction [fenpyroximate affects regulation of mitochondrial membrane potential], in HCT116 Cells, Mitochondria (PMID 36933581)
- Acetylcysteine inhibits the reaction [ganoderic acid analog results in increased regulation of mitochondrial membrane potential], in HeLa Cells (PMID 26282491)
- Acetylcysteine inhibits the reaction [ganoderic acid T affects regulation of mitochondrial membrane potential], in HeLa Cells (PMID 26282491)
- Acetylcysteine inhibits the reaction [ganoderic acid T analog results in increased regulation of mitochondrial membrane potential], in HeLa Cells (PMID 26282491)
- Acetylcysteine inhibits the reaction [nickel chloride affects regulation of mitochondrial membrane potential], in Bronchi, Epithelial Cells, Cell Line, Transformed (PMID 22648416)
- Acetylcysteine inhibits the reaction [oxophenylarsine affects regulation of mitochondrial membrane potential], in HaCaT Cells, Mitochondria (PMID 38865859)
- Acetylcysteine inhibits the reaction [[Pentachlorophenol co-treated with copper-1,10-phenanthroline] affects regulation of mitochondrial membrane potential], in Hepatocytes, Cell Line (PMID 30590774)
- Acetylcysteine inhibits the reaction [[Pentachlorophenol co-treated with copper-1,10-phenanthroline] affects regulation of mitochondrial membrane potential], in Hep G2 Cells (PMID 30590774)
- Acetylcysteine inhibits the reaction [perfluorooctane sulfonic acid affects regulation of mitochondrial membrane potential], in A549 Cells (PMID 22976841)
- Acetylcysteine inhibits the reaction [[perfosfamide results in increased localization of BAX] affects the reaction [BAX affects regulation of mitochondrial membrane potential]], in T-Lymphocytes (PMID 18034189)
- Acetylcysteine inhibits the reaction [Plant Extracts affects regulation of mitochondrial membrane potential], in Tongue, Cell Line, Tumor, Intracellular Space (PMID 31157515)
- Acetylcysteine inhibits the reaction [Plant Extracts affects regulation of mitochondrial membrane potential], in Gingiva, Cell Line, Tumor, Intracellular Space (PMID 31157515)
- Acetylcysteine inhibits the reaction [plumbagin affects regulation of mitochondrial membrane potential], in Breast, Cell Line, Tumor, Mitochondria (PMID 31276663)
- Acetylcysteine inhibits the reaction [Poly I-C promotes the reaction [Arsenic Trioxide results in decreased regulation of mitochondrial membrane potential]], in Hepatocytes, Cell Line, Tumor (PMID 21418039)
- Acetylcysteine inhibits the reaction [Resveratrol affects regulation of mitochondrial membrane potential], in Lung, Cell Line, Tumor (PMID 26772155)
- Acetylcysteine inhibits the reaction [Resveratrol promotes the reaction [Arsenic Trioxide affects regulation of mitochondrial membrane potential]], in Lung, Cell Line, Tumor (PMID 26772155)
- Acetylcysteine inhibits the reaction [salvin affects regulation of mitochondrial membrane potential], in Hep G2 Cells (PMID 28918123)
- Acetylcysteine inhibits the reaction [salvin affects regulation of mitochondrial membrane potential], in Liver, Cell Line, Tumor (PMID 28918123)
- Acetylcysteine inhibits the reaction [shikonin affects regulation of mitochondrial membrane potential], in Stomach, Cell Line, Tumor (PMID 24463199)
- Acetylcysteine inhibits the reaction [shogaol affects regulation of mitochondrial membrane potential], in Kidney, Cell Line, Tumor (PMID 25619640)
- Acetylcysteine inhibits the reaction [sibutramine affects regulation of mitochondrial membrane potential], in Aorta, Endothelial Cells (PMID 27838152)
- Acetylcysteine inhibits the reaction [sodium arsenite affects regulation of mitochondrial membrane potential], in Hepatocytes, Cell Line (PMID 19536524)
- Acetylcysteine inhibits the reaction [sulforaphane affects regulation of mitochondrial membrane potential], in HL-60 Cells (PMID 26833863)
- Acetylcysteine inhibits the reaction [Sulindac promotes the reaction [Arsenic Trioxide results in decreased regulation of mitochondrial membrane potential]], in Lung, Cell Line, Tumor (PMID 18281123)
- Acetylcysteine inhibits the reaction [Tirapazamine results in decreased regulation of mitochondrial membrane potential], in Neurons, Cell Line, Tumor (PMID 15814660)
- Acetylcysteine inhibits the reaction [Tosylphenylalanyl Chloromethyl Ketone results in decreased regulation of mitochondrial membrane potential], in B-Lymphocytes, Cell Line, Transformed (PMID 19679660)
- Acetylcysteine inhibits the reaction [tri-o-cresyl phosphate affects regulation of mitochondrial membrane potential], in Neurons, Cell Line, Tumor (PMID 33617914)
- Acetylcysteine results in decreased regulation of mitochondrial membrane potential, in Skin, Cell Line, Tumor (PMID 17395010)
- Acetylcysteine inhibits the reaction [thymoquinone affects regulation of protein kinase B signaling], in Keratinocytes, Cell Line (PMID 24355171)
- Acetylcysteine inhibits the reaction [Cadmium affects regulation of transforming growth factor beta receptor signaling pathway], in Trophoblasts, Cell Line, Tumor (PMID 29408318)
- Acetylcysteine inhibits the reaction [[Cadmium Chloride co-treated with sodium arsenite] affects regulation of transforming growth factor beta receptor signaling pathway], in Trophoblasts, Cell Line, Tumor (PMID 29408318)
- Acetylcysteine inhibits the reaction [Water Pollutants, Chemical affects regulation of transforming growth factor beta receptor signaling pathway], in Trophoblasts, Cell Line, Tumor (PMID 29408318)
- Acetylcysteine inhibits the reaction [Arsenic Trioxide promotes the reaction [Resveratrol results in increased release of cytochrome c from mitochondria]], in Lung, Cell Line, Tumor (PMID 26772155)
- Acetylcysteine inhibits the reaction [Arsenic Trioxide results in increased release of cytochrome c from mitochondria], in Lung, Cell Line, Tumor (PMID 26772155)
- Acetylcysteine inhibits the reaction [Resveratrol promotes the reaction [Arsenic Trioxide results in increased release of cytochrome c from mitochondria]], in Lung, Cell Line, Tumor (PMID 26772155)
- Acetylcysteine inhibits the reaction [Resveratrol results in increased release of cytochrome c from mitochondria], in Lung, Cell Line, Tumor (PMID 26772155)
- Acetylcysteine inhibits the reaction [[S100A11 mutant form results in increased susceptibility to Cisplatin] which results in increased release of cytochrome c from mitochondria], in Lung, Cell Line, Tumor (PMID 25940438)
- 4-phenylbutyric acid promotes the reaction [Acetylcysteine inhibits the reaction [tris(1,3-dichloro-2-propyl)phosphate results in increased response to endoplasmic reticulum stress]], in Neural Stem Cells, Cell Line, Tumor (PMID 27816613)
- Acetylcysteine inhibits the reaction [tris(1,3-dichloro-2-propyl)phosphate results in increased response to endoplasmic reticulum stress], in Neural Stem Cells, Cell Line, Tumor (PMID 27816613)
- Acetylcysteine promotes the reaction [4-phenylbutyric acid inhibits the reaction [tris(1,3-dichloro-2-propyl)phosphate results in increased response to endoplasmic reticulum stress]], in Neural Stem Cells, Cell Line, Tumor (PMID 27816613)
- Acetylcysteine inhibits the reaction [3-(4-methylphenylsulfonyl)-2-propenenitrile promotes the reaction [entinostat results in increased response to oxidative stress]], in U937 Cells (PMID 15964800)
- Acetylcysteine inhibits the reaction [3-(4-methylphenylsulfonyl)-2-propenenitrile promotes the reaction [Vorinostat results in increased response to oxidative stress]], in U937 Cells (PMID 15964800)
- Acetylcysteine inhibits the reaction [4(2'-aminoethyl)amino-1,8-dimethylimidazo(1,2-a)quinoxaline results in increased response to oxidative stress], in Skin, Cell Line, Tumor (PMID 17395010)
- Acetylcysteine inhibits the reaction [[antimycin co-treated with Auranofin] results in increased response to oxidative stress], in Ovary, Cell Line, Tumor (PMID 17320769)
- Acetylcysteine inhibits the reaction [antimycin results in increased response to oxidative stress], in Ovary, Cell Line, Tumor (PMID 17320769)
- Acetylcysteine inhibits the reaction [Arsenic Trioxide results in increased response to oxidative stress], in Bone Marrow, Myeloid Cells, Cell Line, Tumor (PMID 12513784)
- Acetylcysteine inhibits the reaction [Arsenic Trioxide results in increased response to oxidative stress], in Stomach, Cell Line, Tumor (PMID 15904916)
- Acetylcysteine inhibits the reaction [Atorvastatin results in increased response to oxidative stress], in Mammary Glands, Human, Cell Line, Tumor (PMID 18608208)
- Acetylcysteine inhibits the reaction [Auranofin results in increased response to oxidative stress], in Ovary, Cell Line, Tumor (PMID 17320769)
- Acetylcysteine inhibits the reaction [Bortezomib promotes the reaction [Arsenic Trioxide results in increased response to oxidative stress]], in HL-60 Cells (PMID 20471514)
- Acetylcysteine inhibits the reaction [Capsaicin results in increased response to oxidative stress], in Prostate, Cell Line, Tumor (PMID 17828457)
- Acetylcysteine inhibits the reaction [Capsaicin results in increased response to oxidative stress], in Pancreas, Cell Line, Tumor (PMID 19002586)
- Acetylcysteine inhibits the reaction [Cisplatin results in increased response to oxidative stress], in Ovary, Cell Line, Tumor (PMID 17320769)
- Acetylcysteine inhibits the reaction [elesclomol results in increased response to oxidative stress], in B-Lymphocytes, Cell Line, Tumor (PMID 18723479)
- Acetylcysteine inhibits the reaction [FASLG protein promotes the reaction [Cisplatin results in increased response to oxidative stress]], in Epithelium, Cell Line, Tumor (PMID 17574045)
- Acetylcysteine inhibits the reaction [[Fluorouracil co-treated with Genistein] results in increased response to oxidative stress], in HT29 Cells (PMID 15896711)
- Acetylcysteine inhibits the reaction [Fluvastatin results in increased response to oxidative stress], in Mammary Glands, Human, Cell Line, Tumor (PMID 18608208)
- Acetylcysteine inhibits the reaction [Glucose deficiency results in increased response to oxidative stress], in Lung, Cell Line, Tumor (PMID 17309078)
- Acetylcysteine inhibits the reaction [Homocysteine results in increased response to oxidative stress], in Umbilical Veins, Endothelial Cells (PMID 19767766)
- Acetylcysteine inhibits the reaction [Niclosamide results in increased response to oxidative stress], in HL-60 Cells (PMID 20215516)
- Acetylcysteine inhibits the reaction [perfosfamide results in increased response to oxidative stress], in T-Lymphocytes (PMID 18034189)
- Acetylcysteine inhibits the reaction [Rotenone results in increased response to oxidative stress], in Neurons, Cell Line (PMID 15904944)
- Acetylcysteine inhibits the reaction [Rotenone results in increased response to oxidative stress], in Brain, Cell Line, Tumor (PMID 15120578)
- Acetylcysteine inhibits the reaction [Sevoflurane results in increased response to oxidative stress], in Neutrophils (PMID 16678324)
- Acetylcysteine inhibits the reaction [Simvastatin results in increased response to oxidative stress], in Mammary Glands, Human, Cell Line, Tumor (PMID 18608208)
- Acetylcysteine inhibits the reaction [Thalidomide analog results in increased response to oxidative stress], in Neuroglia, Cell Line, Tumor (PMID 20525221)
- Acetylcysteine inhibits the reaction [Tosylphenylalanyl Chloromethyl Ketone results in increased response to oxidative stress], in B-Lymphocytes, Cell Line, Transformed (PMID 19679660)
- Acetylcysteine inhibits the reaction [Tretinoin results in increased response to oxidative stress], in Lymphoid Tissue, Cell Line, Tumor (PMID 20507312)
- Acetylcysteine inhibits the reaction [[Valproic Acid co-treated with Cladribine] results in increased response to oxidative stress], in B-Lymphocytes, Tumor Cells, Cultured (PMID 19006566)
- Acetylcysteine inhibits the reaction [[Valproic Acid co-treated with fludarabine] results in increased response to oxidative stress], in B-Lymphocytes, Tumor Cells, Cultured (PMID 19006566)
- Acetylcysteine inhibits the reaction [Valproic Acid results in increased response to oxidative stress], in B-Lymphocytes, Tumor Cells, Cultured (PMID 19006566)
- Acetylcysteine inhibits the reaction [[[Vorinostat co-treated with Bortezomib] results in increased abundance of Reactive Oxygen Species] which results in increased response to oxidative stress], in B-Lymphocytes, Cell Line, Tumor (PMID 18005386)
- Acetylcysteine promotes the reaction [Arsenic Trioxide results in increased response to oxidative stress], in Bone Marrow, Myeloid Cells, Cell Line, Tumor (PMID 12513784)
- Acetylcysteine results in decreased response to oxidative stress, in Heart (PMID 14666027, 9188292)
- Acetylcysteine results in decreased response to oxidative stress, in Pancreas, Cell Line, Tumor (PMID 15375156)
- Acetylcysteine results in decreased response to oxidative stress, in Lung, Cell Line, Tumor (PMID 15375156)
- Acetylcysteine results in decreased response to oxidative stress, in Cardiovascular System (PMID 15744360)
- Acetylcysteine results in decreased response to oxidative stress (PMID 20466200, 20814119)
- Acetylcysteine results in decreased response to sodium arsenite, in Hepatocytes, Cell Line (PMID 19536524)
- Acetylcysteine results in decreased response to sodium arsenite, in Kidney Tubules, Proximal, Epithelial Cells, Cell Line (PMID 24961358)
- Acetylcysteine inhibits the reaction [[sodium arsenite affects RNA methylation] which results in increased abundance of N-methyladenosine], in HaCaT Cells (PMID 31004932)
- Acetylcysteine inhibits the reaction [sodium arsenite results in increased RNA methylation], in HaCaT Cells (PMID 39490166)
- Acetylcysteine inhibits the reaction [Hydrogen Peroxide results in increased S-adenosylmethionine metabolic process], in Neural Stem Cells, Cell Line, Tumor (PMID 27624276)
- Acetylcysteine inhibits the reaction [Particulate Matter results in increased S-adenosylmethionine metabolic process], in Neural Stem Cells, Cell Line, Tumor (PMID 27624276)
- Acetylcysteine inhibits the reaction [sodium arsenite results in increased S-adenosylmethionine metabolic process], in THP-1 Cells, Macrophages (PMID 31150806)
- Acetylcysteine inhibits the reaction [[sodium arsenite results in increased S-adenosylmethionine metabolic process] which results in decreased abundance of S-Adenosylmethionine], in THP-1 Cells, Macrophages (PMID 31150806)
- Acetylcysteine inhibits the reaction [arsenic acid results in increased stress granule assembly], in HeLa Cells (PMID 15316071)
- Acetylcysteine inhibits the reaction [[Antimycin A affects superoxide anion generation] which results in increased abundance of Superoxides], in Tongue, Cell Line, Tumor, Mitochondria (PMID 32662599)
- Acetylcysteine inhibits the reaction [Arsenic Trioxide results in increased superoxide anion generation], in HT29 Cells (PMID 28115242)
- Acetylcysteine inhibits the reaction [Plant Extracts results in increased superoxide anion generation], in Tongue, Cell Line, Tumor (PMID 31157515)
- Acetylcysteine inhibits the reaction [Plant Extracts results in increased superoxide anion generation], in Gingiva, Cell Line, Tumor (PMID 31157515)
- Acetylcysteine inhibits the reaction [Propofol results in increased superoxide anion generation], in Brain, Cell Line, Tumor (PMID 28804952)
- Acetylcysteine inhibits the reaction [[S100A11 mutant form results in increased susceptibility to Cisplatin] which results in increased superoxide anion generation], in Lung, Cell Line, Tumor (PMID 25940438)
- Acetylcysteine inhibits the reaction [[TNF protein co-treated with sodium arsenite] results in increased superoxide anion generation], in HeLa Cells (PMID 29479036)
- Acetylcysteine inhibits the reaction [arsenite results in decreased superoxide dismutase activity], in Bronchi, Epithelial Cells, Cell Line (PMID 32030632)
- Acetylcysteine inhibits the reaction [Cisplatin results in decreased superoxide dismutase activity], in Mesangial Cells, Cells, Cultured (PMID 29962303)
- Acetylcysteine inhibits the reaction [DDT results in decreased superoxide dismutase activity], in Hep G2 Cells (PMID 24820114)
- Acetylcysteine inhibits the reaction [DDT results in decreased superoxide dismutase activity], in Colon, Cell Line, Tumor (PMID 24968063)
- Acetylcysteine inhibits the reaction [Endosulfan results in decreased superoxide dismutase activity], in Human Umbilical Vein Endothelial Cells (PMID 32044604)
- Acetylcysteine inhibits the reaction [Endosulfan results in decreased superoxide dismutase activity], in Kidney, Mesangial Cells (PMID 34856488)
- Acetylcysteine inhibits the reaction [ganoderic acid analog results in decreased superoxide dismutase activity], in HeLa Cells (PMID 26282491)
- Acetylcysteine inhibits the reaction [ganoderic acid T analog results in decreased superoxide dismutase activity], in HeLa Cells (PMID 26282491)
- Acetylcysteine inhibits the reaction [ganoderic acid T results in decreased superoxide dismutase activity], in HeLa Cells (PMID 26282491)
- Acetylcysteine inhibits the reaction [Hydrogen Peroxide results in decreased superoxide dismutase activity], in Retinal Pigment Epithelium, Cell Line (PMID 31157476)
- Acetylcysteine inhibits the reaction [Propofol results in increased superoxide dismutase activity], in Brain, Cell Line, Tumor (PMID 28804952)
- Acetylcysteine inhibits the reaction [Smoke analog results in increased superoxide dismutase activity], in Lung, Cell Line (PMID 28108387)
- Acetylcysteine inhibits the reaction [Sodium Fluoride results in decreased superoxide dismutase activity], in Lung, Cell Line, Tumor (PMID 28012895)
- Acetylcysteine results in increased superoxide dismutase activity, in HaCaT Cells (PMID 31004932)
- [sodium arsenite co-treated with Acetylcysteine] results in increased superoxide dismutase activity, in HaCaT Cells (PMID 31004932)
- Acetylcysteine inhibits the reaction [[1,12-benzoperylene results in increased superoxide metabolic process] which results in increased abundance of Superoxides], in Lung, Cell Line, Transformed (PMID 39701484)
- Acetylcysteine inhibits the reaction [Camptothecin results in increased telomerase activity], in Prostate, Cell Line, Tumor (PMID 30851366)
- Acetylcysteine inhibits the reaction [2,2',4,4',5-brominated diphenyl ether results in increased transepithelial transport], in A549 Cells (PMID 31622892)
- Acetylcysteine inhibits the reaction [2,2',4,4'-tetrabromodiphenyl ether results in increased transepithelial transport], in A549 Cells (PMID 31622892)
- Acetylcysteine inhibits the reaction [decabromobiphenyl ether results in increased transepithelial transport], in A549 Cells (PMID 31622892)
- Acetylcysteine inhibits the reaction [[Peanut Oil results in increased abundance of Particulate Matter] which results in decreased tube formation], in Human Umbilical Vein Endothelial Cells (PMID 30878009)
- Acetylcysteine inhibits the reaction [aumolertinib results in increased vacuole organization], in Lung, Cell Line, Tumor, Cytoplasm (PMID 34219533)
- Acetylcysteine inhibits the reaction [chloropicrin results in increased vacuole organization], in Lung, Epithelial Cells, Cell Line, Tumor (PMID 24548678)
- Acetylcysteine inhibits the reaction [plumbagin results in increased vacuole organization], in Breast, Cell Line, Tumor, Cytoplasm (PMID 31276663)
- Acetylcysteine promotes the reaction [Acetylcholine results in increased vasodilation], in Coronary Vessels (PMID 11153725)
- Acetylcysteine promotes the reaction [Acetylcholine results in increased vasodilation], in Femoral Artery (PMID 11153725)
- Acetylcysteine inhibits the reaction [piperlongumine results in decreased wound healing, spreading of cells], in Esophagus, Cell Line, Tumor (PMID 38242274)
- Acetylcysteine results in increased xenobiotic metabolic process, in Microsomes, Liver (PMID 27989148)
- [Acetylcysteine results in increased xenobiotic metabolic process] which results in increased metabolism of Emodin, in Microsomes, Liver (PMID 27989148)
- [Acetylcysteine results in increased xenobiotic metabolic process] which results in increased metabolism of Emodin metabolite, in Microsomes, Liver (PMID 27989148)
